Glycerol degradation via glycerol kinase pathway in Xenopus laevis (African clawed frog)

Class: Polyol metabolism

Sub-pathway: sn-glycerol 3-phosphate from glycerol
Step 1 of 1: Glycerol kinase 5, gene gk5, UniProt Q6GP95, EC 2.7.1.30
  glycerol + ATP = sn-glycerol 3-phosphate + ADP + H(+) [RHEA:21644]
  Location: Cytoplasm
  Function: Skin-specific kinase that plays a key role in glycerol metabolism, catalyzing its phosphorylation to produce sn-glycerol 3-phosphate. Involved in skin-specific regulation of sterol regulatory element-binding protein (SREBP) processing and lipid biosynthesis.
  Evidence for the pathway: by similarity
